Pathway: 2-deoxy-D-ribose 1-phosphate degradation
Organism: Histophilus somni (strain 2336) (Haemophilus somnus)

Class: Carbohydrate degradation

Sub-pathway: D-glyceraldehyde 3-phosphate and acetaldehyde from 2-deoxy-alpha-D-ribose 1-phosphate
Step 2 of 2: Deoxyribose-phosphate aldolase, gene deoC (HSM_1215), UniProt B0UTU0, EC 4.1.2.4
  2-deoxy-D-ribose 5-phosphate = D-glyceraldehyde 3-phosphate + acetaldehyde [RHEA:12821]
  Location: Cytoplasm
  Evidence for the pathway: by sequence model
